# annexin I-(2-26)
Type: peptide

Targets:
1. FPR1 [FPR1] (agonist, full agonist; pEC50 5.8-6.1; human; PMID 10882119, 12560218)
2. FPR2 [FPR2] (agonist, full agonist; pEC50 5.8-6.1; human; PMID 10882119, 12560218, 12368905, 16278303)
3. FPR3 [FPR3] (agonist, full agonist; pEC50 5.0-7.0; human; PMID 15187149)